Quality characteristics of white tea prepared from albino tea cultivars: A comprehensive study based on metabolomics and quantitative analyses
Quality characteristics of white tea prepared from albino tea cultivars: A comprehensive study based on metabolomics and quantitative analyses. Zhaoqi Li, et al. Food Chem X. 2025 Dec;32(NA). PMC12686645, F4

Key non-volatile compounds involved in the crucial metabolic pathways
